Ortholog: intracellular multiplication protein IcmO
KEGG ortholog K12217
Symbol: icmO, trbC, dotL
EC: 7.2.4.8

[Functional classification]
* KEGG Orthology (KO) > Brite Hierarchies > Protein families: signaling and cellular processes > Secretion system
* Secretion system > Type IV secretion system > Icm/Dot secretion system protein

[Cross-references]
* GO: 0008564
* TC: 3.A.7.9.1 3.A.7.10.1
